Pathway: dUMP biosynthesis
Organism: Xanthomonas campestris pv. campestris (strain 8004)

Class: Pyrimidine metabolism

Sub-pathway: dUMP from dCTP (dUTP route)
Step 1 of 2: dCTP deaminase, gene dcd (XC_1548), UniProt Q4UWF9, EC 3.5.4.13
  dCTP + H2O + H(+) = dUTP + NH4(+) [RHEA:22680]
  Evidence for the pathway: by sequence model
Step 2 of 2: Deoxyuridine 5'-triphosphate nucleotidohydrolase, gene dut (XC_3942), UniProt Q4UPP2, EC 3.6.1.23
  dUTP + H2O = dUMP + diphosphate + H(+) [RHEA:10248]
  Cofactors: Mg(2+)
  Function: This enzyme is involved in nucleotide metabolism: it produces dUMP, the immediate precursor of thymidine nucleotides and it decreases the intracellular concentration of dUTP so that uracil cannot be incorporated into DNA.
  Evidence for the pathway: by sequence model
